MNXR161197: Phospholipid: diacylglycerol acyltransferase (16:1(9Z)/20:4(5Z,8Z,11Z,14Z)/16:1(9Z))

Reaction: 1,2-Diacyl-sn-glycerol(16:1(9Z)/20:4(5Z,8Z,11Z,14Z)) (MNXM1091528) + Phosphatidylcholine(16:0/16:1(9Z)) (MNXM1093719) = 1-16:0-2-lysophosphatidylcholine (MNXM1091649) + Triacylglycerol (16:1(9Z)/20:4(5Z,8Z,11Z,14Z)/16:1(9Z)) (MNXM1094200)
Not balanced or not checked.
Compounds:
- 1,2-Diacyl-sn-glycerol(16:1(9Z)/20:4(5Z,8Z,11Z,14Z)) (MNXM1091528; biggM:12dgr1619Z204n6)
- Phosphatidylcholine(16:0/16:1(9Z)) (MNXM1093719; biggM:pc1601619Z)
- 1-16:0-2-lysophosphatidylcholine (MNXM1091649; biggM:1agpc160)
- Triacylglycerol (16:1(9Z)/20:4(5Z,8Z,11Z,14Z)/16:1(9Z)) (MNXM1094200; biggM:tag1619Z204n61619Z)

The same reaction in each source database:
- BiGG PLDAGAT_HDE_ARA_HDE_PC_2_c (Phospholipid: diacylglycerol acyltransferase (16:1(9Z)/20:4(5Z,8Z,11Z,14Z)/16:1(9Z))): 1-16:0-2-lysophosphatidylcholine + Triacylglycerol (16:1(9Z)/20:4(5Z,8Z,11Z,14Z)/16:1(9Z)) = Phosphatidylcholine(16:0/16:1(9Z)) + 1,2-Diacyl-sn-glycerol(16:1(9Z)/20:4(5Z,8Z,11Z,14Z))
